Curated chemical-gene interactions, Comparative Toxicogenomics Database
Organism: organism not stated

Interactions in context:
- the compound binds to and results in increased activity of OPRM1 protein (PMID 18597954)

Compound: Heroin (MeSH D003932)
